Glutathione (part 5 of 7)
Mus musculus, Comparative Toxicogenomics Database, MeSH D005978

- [Ethanol results in increased glutathione metabolic process] which results in increased oxidation of Glutathione, in Liver, Hepatocytes (PMID 34405320)
- Famotidine inhibits the reaction [[Indomethacin affects glutathione metabolic process] which results in decreased abundance of Glutathione], in Stomach (PMID 38447874)
- Farnesol inhibits the reaction [[Acetaminophen affects glutathione metabolic process] which results in decreased abundance of Glutathione], in Liver (PMID 37458150)
- fasudil inhibits the reaction [[Acetaminophen results in increased glutathione metabolic process] which results in decreased abundance of Glutathione], in Liver (PMID 34078832)
- Fatty Acids, Nonesterified promotes the reaction [[Glucose affects glutathione metabolic process] which results in decreased abundance of Glutathione], in Hepatocytes, Cell Line, Transformed (PMID 39059604)
- Fatty Acids, Omega-3 inhibits the reaction [[lead acetate results in increased glutathione metabolic process] which results in decreased abundance of Glutathione], in Brain (PMID 35527006)
- [ferric oxide affects glutathione metabolic process] which results in decreased abundance of Glutathione, in Seminal Vesicles (PMID 28077287)
- [ferric oxide affects glutathione metabolic process] which results in decreased abundance of Glutathione, in Prostate (PMID 28077287)
- [ferrostatin-1 affects glutathione metabolic process] which results in increased abundance of Glutathione, in RAW 264.7 Cells, Macrophages (PMID 37075931)
- ferrostatin-1 inhibits the reaction [[1-Methyl-4-phenyl-1,2,3,6-tetrahydropyridine affects glutathione metabolic process] which results in decreased abundance of Glutathione], in Brain (PMID 36435477)
- ferrostatin-1 inhibits the reaction [[1-Methyl-4-phenylpyridinium affects glutathione metabolic process] which results in decreased abundance of Glutathione], in Dopaminergic Neurons, Cell Line (PMID 36435477)
- ferrostatin-1 inhibits the reaction [[7,8-Dihydro-7,8-dihydroxybenzo(a)pyrene 9,10-oxide affects glutathione metabolic process] which results in decreased abundance of Glutathione], in Neurons, Cell Line, Transformed (PMID 39826883)
- ferrostatin-1 inhibits the reaction [[Acrolein affects glutathione metabolic process] which results in decreased abundance of Glutathione], in Insulin-Secreting Cells, Cell Line (PMID 34813903)
- ferrostatin-1 inhibits the reaction [[Benzene affects glutathione metabolic process] which results in decreased abundance of Glutathione], in Bone Marrow (PMID 35661779)
- ferrostatin-1 inhibits the reaction [[Cisplatin affects glutathione metabolic process] which results in decreased abundance of Glutathione], in Organ of Corti, Hair Cells, Auditory, Outer, Cell Line (PMID 34302894)
- ferrostatin-1 inhibits the reaction [[Cisplatin affects glutathione metabolic process] which results in decreased abundance of Glutathione], in Kidney (PMID 34785303)
- ferrostatin-1 inhibits the reaction [[Doxorubicin affects glutathione metabolic process] which results in decreased abundance of Glutathione], in Heart (PMID 38573338)
- ferrostatin-1 inhibits the reaction [[Matrines affects glutathione metabolic process] which results in decreased abundance of Glutathione], in Liver (PMID 37716422)
- ferrostatin-1 inhibits the reaction [[Sevoflurane affects glutathione metabolic process] which results in decreased abundance of Glutathione], in Hippocampus, Neurons, Cell Line, Transformed (PMID 39182851)
- ferrostatin-1 inhibits the reaction [[sodium aescinate affects glutathione metabolic process] which results in decreased abundance of Glutathione], in Kidney (PMID 38364601)
- ferulic acid inhibits the reaction [[Silicon Dioxide affects glutathione metabolic process] which results in decreased abundance of Glutathione], in Lung (PMID 33428986)
- ferulic acid inhibits the reaction [[sodium arsenate results in increased glutathione metabolic process] which results in decreased abundance of Glutathione], in Testis (PMID 30503583)
- ferulic acid inhibits the reaction [[[sodium arsenite results in increased abundance of Arsenic] which affects glutathione metabolic process] which results in decreased abundance of Glutathione], in Colon (PMID 38881217)
- [Ficusin affects glutathione metabolic process] which results in decreased abundance of Glutathione, in Liver (PMID 39299507)
- Flavonoids inhibits the reaction [[bisphenol A affects glutathione metabolic process] which results in decreased abundance of Glutathione], in Spermatozoa (PMID 36966614)
- [Fluorides affects glutathione metabolic process] which results in decreased abundance of Glutathione, in Cerebral Cortex (PMID 37482551)
- [Fluorides affects glutathione metabolic process] which results in decreased abundance of Glutathione, in Hippocampus (PMID 37482551)
- [Fluorouracil affects glutathione metabolic process] which results in decreased abundance of Glutathione (PMID 35101590)
- Fluorouracil promotes the reaction [[Luteolin results in increased glutathione metabolic process] which results in decreased abundance of Glutathione], in Epithelial Cells, Cell Line, Tumor (PMID 31288002)
- [Fluorouracil results in increased glutathione metabolic process] which results in decreased abundance of Glutathione, in Epithelial Cells, Cell Line, Tumor (PMID 31288002)
- [Folic Acid affects glutathione metabolic process] which results in decreased abundance of Glutathione, in Kidney (PMID 33404076, 35191561, 35772596)
- [[Folic Acid co-treated with Sodium Bicarbonate] affects glutathione metabolic process] which results in decreased abundance of Glutathione, in Kidney (PMID 25559736)
- [Folic Acid deficiency affects glutathione metabolic process] which results in increased abundance of Glutathione, in Cochlea (PMID 25384423)
- Folic Acid inhibits the reaction [[sodium arsenite affects glutathione metabolic process] which results in increased abundance of Glutathione], in Cerebellum (PMID 39720976)
- Fomepizole inhibits the reaction [[Acetaminophen affects glutathione metabolic process] results in decreased abundance of [Glutathione co-treated with Glutathione Disulfide]], in Liver (PMID 29739258)
- [Formaldehyde affects glutathione metabolic process] which results in decreased abundance of Glutathione, in Hippocampus, Cell Line (PMID 33259821)
- [furan affects glutathione metabolic process] which results in decreased abundance of Glutathione, in Liver (PMID 34450210)
- [[Galactosamine co-treated with lipopolysaccharide, Escherichia coli O111 B4] affects glutathione metabolic process] which results in decreased abundance of Glutathione, in Liver (PMID 28125915)
- [Galactose affects glutathione metabolic process] which results in decreased abundance of Glutathione, in Brain (PMID 33516661)
- [Galactose affects glutathione metabolic process] which results in decreased abundance of Glutathione, in Serum (PMID 33516661)
- galangin inhibits the reaction [[Benzo(a)pyrene affects glutathione metabolic process] which results in decreased abundance of Glutathione], in Stomach (PMID 33663268)
- Gallic Acid inhibits the reaction [[Diethylhexyl Phthalate affects glutathione metabolic process] which results in decreased abundance of Glutathione], in Testis (PMID 35196152)
- Gallic Acid inhibits the reaction [[Doxorubicin affects glutathione metabolic process] which results in decreased abundance of Glutathione], in Ovarian Follicle (PMID 36572231)
- gamma-glutamylcysteine inhibits the reaction [[amyloid beta-protein (1-42) affects glutathione metabolic process] which results in decreased abundance of Glutathione], in Microglia, Cell Line (PMID 35714925)
- gamma-glutamylcysteine inhibits the reaction [[amyloid beta-protein (1-42) affects glutathione metabolic process] which results in decreased abundance of Glutathione], in Microglia, Cells, Cultured (PMID 35714925)
- ganoderic acid A inhibits the reaction [[Carbon Tetrachloride affects glutathione metabolic process] which results in decreased abundance of Glutathione], in Kidney (PMID 34029542)
- gap 27 peptide inhibits the reaction [[Cisplatin affects glutathione metabolic process] which results in decreased abundance of Glutathione], in Kidney (PMID 34785303)
- gastrodin inhibits the reaction [[Glutamic Acid affects glutathione metabolic process] which results in decreased abundance of Glutathione], in Hippocampus, Neurons, Cell Line (PMID 31698019)
- [Gemcitabine co-treated with olsalazine] inhibits the reaction [[[Diethylnitrosamine co-treated with Carbon Tetrachloride] affects glutathione metabolic process] which results in decreased abundance of Glutathione], in Liver (PMID 38798245)
- Gemcitabine inhibits the reaction [[[Diethylnitrosamine co-treated with Carbon Tetrachloride] affects glutathione metabolic process] which results in decreased abundance of Glutathione], in Liver (PMID 38798245)
- genipin inhibits the reaction [[[Blood Glucose deficiency co-treated with Oxygen deficiency] affects glutathione metabolic process] which results in decreased abundance of Glutathione], in Liver (PMID 28477916)
- [Genistein affects glutathione metabolic process] which results in decreased abundance of Glutathione, in Liver (PMID 24967385)
- geraniol inhibits the reaction [[1-Methyl-4-phenyl-1,2,3,6-tetrahydropyridine results in increased glutathione metabolic process] which results in decreased abundance of Glutathione], in Corpus Striatum (PMID 23943375)
- geraniol inhibits the reaction [[9,10-Dimethyl-1,2-benzanthracene results in increased glutathione metabolic process] which results in decreased abundance of Glutathione], in Erythrocytes (PMID 23033690)
- geraniol inhibits the reaction [[9,10-Dimethyl-1,2-benzanthracene results in increased glutathione metabolic process] which results in decreased abundance of Glutathione], in Skin (PMID 23033690)
- geraniol inhibits the reaction [[9,10-Dimethyl-1,2-benzanthracene results in increased glutathione metabolic process] which results in decreased abundance of Glutathione], in Liver (PMID 23033690)
- geraniol inhibits the reaction [[Dextran Sulfate results in increased glutathione metabolic process] which results in decreased abundance of Glutathione], in Colon (PMID 26190278)
- geraniol inhibits the reaction [[Tetradecanoylphorbol Acetate results in increased glutathione metabolic process] which results in decreased abundance of Glutathione], in Skin (PMID 23399806)
- GHRL protein inhibits the reaction [[Uranyl Nitrate results in increased glutathione metabolic process] which results in decreased abundance of Glutathione], in Osteoblasts, Cell Line (PMID 26529667)
- gingerol inhibits the reaction [[Dextran Sulfate affects glutathione metabolic process] which results in decreased abundance of Glutathione], in Testis (PMID 28421826)
- ginsenoside Rg1 inhibits the reaction [[Chlorpyrifos affects glutathione metabolic process] which results in decreased abundance of Glutathione], in Brain (PMID 36811218)
- [Glucose affects glutathione metabolic process] which results in decreased abundance of Glutathione, in Hepatocytes, Cell Line, Transformed (PMID 39059604)
- [Glutamic Acid affects glutathione metabolic process] which results in decreased abundance of Glutathione, in Hippocampus, Neurons, Cell Line (PMID 31698019)
- Glycine inhibits the reaction [[lead acetate results in increased glutathione metabolic process] which results in decreased abundance of Glutathione], in Testis (PMID 36088639)
- Glycine inhibits the reaction [[lead acetate results in increased glutathione metabolic process] which results in decreased abundance of Glutathione], in Spermatozoa (PMID 36088639)
- Glycyrrhetinic Acid inhibits the reaction [[diosbulbin B affects glutathione metabolic process] which results in decreased abundance of Glutathione], in Liver (PMID 36807597)
- Glycyrrhizic Acid inhibits the reaction [[diosbulbin B affects glutathione metabolic process] which results in decreased abundance of Glutathione], in Liver (PMID 37794747)
- GSK2795039 inhibits the reaction [[Acetaminophen affects glutathione metabolic process] which results in decreased abundance of Glutathione], in Liver (PMID 38825056)
- GSK3B protein affects the reaction [[Cisplatin affects glutathione metabolic process] which results in decreased abundance of Glutathione], in Kidney (PMID 38014886)
- [Halothane affects glutathione metabolic process] which results in decreased abundance of Glutathione, in Liver (PMID 32795494)
- [[Halothane co-treated with Ryanodine] affects glutathione metabolic process] which results in decreased abundance of Glutathione, in Liver (PMID 32795494)
- Hemin inhibits the reaction [[Cisplatin affects glutathione metabolic process] which results in decreased abundance of Glutathione], in Testis (PMID 27815112)
- Hemin inhibits the reaction [[[Lipopolysaccharides co-treated with Galactosamine] results in increased glutathione metabolic process] which results in decreased abundance of Glutathione], in Liver (PMID 35691465)
- hesperidin methylchalcone inhibits the reaction [[Acetic Acid affects glutathione metabolic process] which results in decreased abundance of Glutathione], in Colon (PMID 33171134)
- [[HTT gene mutant form results in increased susceptibility to Cadmium Chloride] which results in increased glutathione metabolic process] which results in decreased abundance of Glutathione, in Corpus Striatum, Neurons, Cell Line (PMID 30399392)
- [Hydrogen Peroxide affects glutathione metabolic process] which results in increased abundance of Glutathione, in Organ of Corti, Cell Line, Transformed (PMID 34228970)
- [hydroquinone results in increased glutathione metabolic process] which affects the abundance of Glutathione, in Hepatocytes, Cell Line, Tumor (PMID 30547568)
- hydroxysafflor yellow A inhibits the reaction [[Ovalbumin affects glutathione metabolic process] which results in decreased abundance of Glutathione] (PMID 37195255)
- [[Hypoxanthine co-treated with potassium oxonate] affects glutathione metabolic process] which results in decreased abundance of Glutathione, in Serum (PMID 39222901)
- [[Hypoxanthine co-treated with potassium oxonate] affects glutathione metabolic process] which results in decreased abundance of Glutathione, in Kidney (PMID 39222901)
- [Idarubicin affects glutathione metabolic process] which results in decreased abundance of Glutathione, in Myocytes, Cardiac, Cell Line, Transformed, Intracellular Space (PMID 34787021)
- IL1B gene mutant form inhibits the reaction [[Acrylamide affects glutathione metabolic process] which affects the abundance of Glutathione], in Cerebellum (PMID 37540211)
- [IL1B protein affects glutathione metabolic process] which results in decreased abundance of Glutathione, in Cartilage, Chondrocytes, Cells, Cultured (PMID 38122922)
- [[IL33 protein affects the susceptibility to Acetaminophen] which affects glutathione metabolic process] which affects the abundance of Glutathione, in Liver (PMID 33887374)
- Imipramine affects the reaction [caryophyllene inhibits the reaction [[lipopolysaccharide, E coli O55-B5 affects glutathione metabolic process] which results in decreased abundance of Glutathione]], in Brain, Microglia, Cells, Cultured, Intracellular Space (PMID 30620895)
- [Indomethacin affects glutathione metabolic process] which results in decreased abundance of Glutathione, in Stomach (PMID 38447874)
- iodopravadoline affects the reaction [caryophyllene inhibits the reaction [[lipopolysaccharide, E coli O55-B5 affects glutathione metabolic process] which results in decreased abundance of Glutathione]], in Brain, Microglia, Cells, Cultured, Intracellular Space (PMID 30620895)
- iodopravadoline inhibits the reaction [1,1-dimethylbutyl-1-deoxy-Delta(9)-THC inhibits the reaction [[lipopolysaccharide, E coli O55-B5 affects glutathione metabolic process] which results in decreased abundance of Glutathione]], in Brain, Microglia, Cells, Cultured, Intracellular Space (PMID 30620895)
- [[Iron-Dextran Complex results in increased abundance of Iron] which affects glutathione metabolic process] which results in decreased abundance of Glutathione, in Retina (PMID 33285147)
- [[Iron-Dextran Complex results in increased abundance of Iron] which affects glutathione metabolic process] which results in decreased abundance of Glutathione, in Liver (PMID 33393188)
- [Iron-Dextran Complex results in increased glutathione metabolic process] which results in decreased abundance of Glutathione, in Liver (PMID 34044072)
- isoborneol inhibits the reaction [[Ceruletide affects glutathione metabolic process] which results in decreased abundance of Glutathione], in Pancreas (PMID 33166053)
- isoliquiritigenin inhibits the reaction [[Paroxetine affects glutathione metabolic process] which results in decreased abundance of Glutathione], in Testis (PMID 36740106)
- isoliquiritigenin inhibits the reaction [[Paroxetine affects glutathione metabolic process] which results in decreased abundance of Glutathione], in Epididymis (PMID 36740106)
- [Isoniazid affects glutathione metabolic process] which results in decreased abundance of Glutathione, in Oocytes (PMID 33771660)
- [Isoproterenol affects glutathione metabolic process] which results in decreased abundance of Glutathione, in Heart (PMID 37016276)
- jujuboside A inhibits the reaction [Fatty Acids, Nonesterified promotes the reaction [[Glucose affects glutathione metabolic process] which results in decreased abundance of Glutathione]], in Hepatocytes, Cell Line, Transformed (PMID 39059604)
- jujuboside A inhibits the reaction [[LEPR mutant form affects glutathione metabolic process] which results in decreased abundance of Glutathione], in Liver (PMID 39059604)
- Ketoconazole inhibits the reaction [[diosbulbin B affects glutathione metabolic process] which results in decreased abundance of Glutathione], in Liver (PMID 25851819)
- [lanthanum chloride affects glutathione metabolic process] which results in decreased abundance of Glutathione, in Testis (PMID 33098623)
- [lead acetate affects glutathione metabolic process] which results in decreased abundance of Glutathione, in Liver (PMID 23292317)
- [lead acetate affects glutathione metabolic process] which results in decreased abundance of Glutathione, in Blood (PMID 23292317)
- [lead acetate results in increased abundance of Lead] promotes the reaction [[[cupric chloride results in increased abundance of Copper] which affects glutathione metabolic process] which results in decreased abundance of Glutathione], in Neurons, Cell Line, Transformed (PMID 40010429)
- [[lead acetate results in increased abundance of Lead] which affects glutathione metabolic process] which results in decreased abundance of Glutathione, in Testis (PMID 34508822)
- [[lead acetate results in increased abundance of Lead] which affects glutathione metabolic process] which results in decreased abundance of Glutathione, in Neurons, Cell Line, Transformed (PMID 40010429)
- [lead acetate results in increased glutathione metabolic process] which results in decreased abundance of Glutathione, in Liver (PMID 30623991)
- [lead acetate results in increased glutathione metabolic process] which results in decreased abundance of Glutathione, in Testis (PMID 36088639)
- [lead acetate results in increased glutathione metabolic process] which results in decreased abundance of Glutathione, in Brain (PMID 35527006)
- [lead acetate results in increased glutathione metabolic process] which results in decreased abundance of Glutathione, in Spermatozoa (PMID 36088639)
- [LEPR mutant form affects glutathione metabolic process] which results in decreased abundance of Glutathione, in Liver (PMID 39059604)
- limonin inhibits the reaction [[Arginine results in increased glutathione metabolic process] which results in decreased abundance of Glutathione], in Pancreas (PMID 34423886)
- limonin inhibits the reaction [[Ceruletide results in increased glutathione metabolic process] which results in decreased abundance of Glutathione], in Pancreas (PMID 34423886)
- Linagliptin inhibits the reaction [[Cisplatin affects glutathione metabolic process] which results in decreased abundance of Glutathione], in Hippocampus (PMID 32567747)
- Linagliptin inhibits the reaction [[Cuprizone results in increased glutathione metabolic process] which results in decreased abundance of Glutathione], in Brain (PMID 29864483)
- [lipopolysaccharide, E coli O55-B5 affects glutathione metabolic process] which results in decreased abundance of Glutathione, in Brain, Microglia, Cells, Cultured, Intracellular Space (PMID 30620895)
- [lipopolysaccharide, E coli O55-B5 affects glutathione metabolic process] which results in decreased abundance of Glutathione, in Lung (PMID 38454815)
- [lipopolysaccharide, E coli O55-B5 affects glutathione metabolic process] which results in decreased abundance of Glutathione, in Uterus (PMID 37734199)
- [lipopolysaccharide, Escherichia coli O111 B4 affects glutathione metabolic process] which results in decreased abundance of Glutathione, in Foot, Skin (PMID 25980587)
- [Lipopolysaccharides affects glutathione metabolic process] which results in decreased abundance of Glutathione, in Hepatocytes, Cells, Cultured (PMID 34051206)
- [Lipopolysaccharides affects glutathione metabolic process] which results in decreased abundance of Glutathione, in Spleen (PMID 37177863)
- [Lipopolysaccharides affects glutathione metabolic process] which results in decreased abundance of Glutathione, in Liver (PMID 37177863)
- [Lipopolysaccharides affects glutathione metabolic process] which results in decreased abundance of Glutathione, in Lung (PMID 37177863)
- [[Lipopolysaccharides co-treated with Galactosamine] results in increased glutathione metabolic process] which results in decreased abundance of Glutathione, in Liver (PMID 35691465)
- [[Lipopolysaccharides co-treated with IL10 protein] affects glutathione metabolic process] which results in decreased abundance of Glutathione, in Spleen (PMID 37177863)
- [[Lipopolysaccharides co-treated with IL10 protein] affects glutathione metabolic process] which results in decreased abundance of Glutathione, in Liver (PMID 37177863)
- [[Lipopolysaccharides co-treated with IL10 protein] affects glutathione metabolic process] which results in decreased abundance of Glutathione, in Lung (PMID 37177863)
- [Lipopolysaccharides results in increased glutathione metabolic process] which results in decreased abundance of Glutathione, in Spleen (PMID 35833596)
- [Lithocholic Acid results in increased glutathione metabolic process] which results in decreased abundance of Glutathione, in Liver (PMID 29794447)
- lophirone B inhibits the reaction [[Acetaminophen results in increased glutathione metabolic process] which results in decreased abundance of Glutathione], in Liver (PMID 29697884)
- lophirone C inhibits the reaction [[Acetaminophen results in increased glutathione metabolic process] which results in decreased abundance of Glutathione], in Liver (PMID 29697884)
- [lupeol binds to stearic acid] inhibits the reaction [[[Ethanol co-treated with Hydrochloric Acid] results in increased glutathione metabolic process] which results in decreased abundance of Glutathione], in Gastric Mucosa (PMID 32006539)
- Lutein inhibits the reaction [[Arsenic Trioxide affects glutathione metabolic process] which results in decreased abundance of Glutathione], in Liver (PMID 25815309)
- Luteolin promotes the reaction [[Fluorouracil results in increased glutathione metabolic process] which results in decreased abundance of Glutathione], in Epithelial Cells, Cell Line, Tumor (PMID 31288002)
- [Luteolin results in increased glutathione metabolic process] which results in decreased abundance of Glutathione, in Epithelial Cells, Cell Line, Tumor (PMID 31288002)
- [Lycopene affects glutathione metabolic process] which results in increased abundance of Glutathione, in Kidney (PMID 30360616)
- Lycopene inhibits the reaction [[Atrazine affects glutathione metabolic process] which results in decreased abundance of Glutathione], in Cerebrum (PMID 36216167)
- Lycopene promotes the reaction [[Atropine affects glutathione metabolic process] which results in increased abundance of Glutathione], in Kidney (PMID 30360616)
- [Malathion affects glutathione metabolic process] which results in decreased abundance of Glutathione, in T-Lymphocytes (PMID 32120800)
- [mancozeb results in increased glutathione metabolic process] which results in decreased abundance of Glutathione, in Testis (PMID 30037311)
- [Maneb affects glutathione metabolic process] which results in decreased abundance of Glutathione, in Liver (PMID 26210702)
- [manganese chloride affects glutathione metabolic process] which results in decreased abundance of Glutathione, in Brain (PMID 29183790)
- [Matrines affects glutathione metabolic process] which results in decreased abundance of Glutathione, in Liver (PMID 37716422)
- [Matrines affects glutathione metabolic process] which results in decreased abundance of Glutathione, in Fetus, Hepatocytes, Cell Line (PMID 37716422)
- Melitten inhibits the reaction [[Acetic Acid affects glutathione metabolic process] which results in decreased abundance of Glutathione], in Colon (PMID 33002459)
- [Methotrexate affects glutathione metabolic process] which results in decreased abundance of Glutathione, in Liver (PMID 34802285)
- [methylmercuric chloride affects glutathione metabolic process] which results in decreased abundance of Glutathione, in Cerebellum (PMID 27456245)
- [Methylprednisolone affects glutathione metabolic process] which results in increased abundance of Glutathione, in Brain (PMID 28557239)
- MIR144 mRNA promotes the reaction [[[Oxygen deficiency co-treated with Glucose deficiency] results in increased glutathione metabolic process] which results in decreased abundance of Glutathione], in Hippocampus, Neurons, Cell Line, Transformed (PMID 29457851)
- Mirtazapine inhibits the reaction [[Thioacetamide affects glutathione metabolic process] which results in decreased abundance of Glutathione], in Liver (PMID 28623179)
- [Mitoxantrone affects glutathione metabolic process] which affects the abundance of Glutathione, in Myocytes, Cardiac, Cell Line, Intracellular Space (PMID 32894303)
- [mono-(2-ethylhexyl)phthalate affects glutathione metabolic process] which results in decreased abundance of Glutathione, in Sertoli Cells, Cell Line, Transformed (PMID 39360521)
- MYC protein inhibits the reaction [[Palmitic Acid affects glutathione metabolic process] which results in decreased abundance of Glutathione], in Chondrocytes, Cell Line, Tumor (PMID 38174997)
- N-acetyltryptophan inhibits the reaction [[Cobalt-60 affects glutathione metabolic process] which results in decreased abundance of Glutathione], in Macrophages, Cell Line, Tumor (PMID 37702290)
- [Nanotubes, Carbon affects glutathione metabolic process] which results in decreased abundance of Glutathione, in Islets of Langerhans (PMID 29658312)
- [Nanotubes, Carbon affects glutathione metabolic process] which results in increased abundance of Glutathione, in Pulmonary Alveoli, Macrophages (PMID 32976959)
- [naphthalene affects glutathione metabolic process] which results in decreased abundance of Glutathione, in Liver (PMID 38768835)
- naringin inhibits the reaction [[Acetaminophen results in increased glutathione metabolic process] which results in decreased abundance of Glutathione], in Liver (PMID 35179299)
